Curated chemical-gene interactions, Comparative Toxicogenomics Database
Organism: Homo sapiens

The compound results in increased expression of mRNA:
- AIFM2, AOX1, APAF1, ATG13, ATG14, ATG3, ATG7, BAD, CYGB, DHCR24, FADD, GSR, GSS, GSTZ1, MSRA, OXR1, OXSR1, PRDX3 (PMID 27866839)

The compound results in decreased expression of mRNA:
- BAK1, BAX, BCL2, BID, CASP7, CASP8, GCLC, MAP1LC3A, MAP3K5, MPV17, NOS2, PTGS1, STK25, TXNRD2 (PMID 27866839)

Effects on cell and tissue processes:
- the compound results in increased positive regulation of intrinsic apoptotic signaling pathway, in Hep G2 Cells (PMID 27866839)
- the compound results in increased positive regulation of nitric oxide biosynthetic process, in Hep G2 Cells (PMID 27866839)
- the compound results in increased positive regulation of reactive oxygen species biosynthetic process, in Hep G2 Cells (PMID 27866839)

Compound: cadmium sulfide (MeSH C034939)
